Drug: Ficerafusp alfa (USAN)
KEGG drug D12768

## Properties
  Formula: C7848H12104N2108O2492S70
  Exact mass: 177990.5664
  Mol weight: 178101.40
  Type: Peptide
  Sequence: (Heavy chain) QVQLKQSGPG LVQPSQSLSI TCTVSGFSLT NYGVHWVRQS PGKGLEWLGV IWSGGNTDYN TPFTSRLSIN KDNSKSQVFF KMNSLQSNDT AIYYCARALT YYDYEFAYWG QGTLVTVSAA STKGPSVFPL APSSKSTSGG TAALGCLVKD YFPEPVTVSW NSGALTSGVH TFPAVLQSSG LYSLSSVVTV PSSSLGTQTY ICNVNHKPSN TKVDKRVEPK SCDKTHTCPP CPAPELLGGP SVFLFPPKPK DTLMISRTPE VTCVVVDVSH EDPEVKFNWY VDGVEVHNAK TKPREEQYNS TYRVVSVLTV LHQDWLNGKE YKCKVSNKAL PAPIEKTISK AKGQPREPQV YTLPPSRDEL TKNQVSLTCL VKGFYPSDIA VEWESNGQPE NNYKTTPPVL DSDGSFFLYS KLTVDKSRWQ QGNVFSCSVM HEALHNHYTQ KSLSLSPG (Light chain) DILLTQSPVI LSVSPGERVS FSCRASQSIG TNIHWYQQRT NGSPRLLIKY ASESISGIPS RFSGSGSGTD FTLSINSVES EDIADYYCQQ NNNWPTTFGA GTKLELKRTV AAPSVFIFPP SDEQLKSGTA SVVCLLNNFY PREAKVQWKV DNALQSGNSQ ESVTEQDSKD STYSLSSTLT LSKADYEKHK VYACEVTHQG LSSPVTKSFN RGECGGGGSG GGGSGGGGST IPPHVQKSVN NDMIVTDNNG AVKFPQLCKF CDVRFSTCDN QKSCMSNCSI TSICEKPQEV CVAVWRKNDE NITLETVCHD PKLPYHDFIL EDAASPKCIM KEKKKPGETF FMCSCSSDEC NDNIIFSEEY NTSNPD (Disulfide bridge: H22-H95, H146-H202, H222-L214, H228-H'228, H231-H'231, H263-H323, H369-H427, H'22-H'95, H'146-H'202, H'222-L'214, H'263-H'323, H'369-H'427, L23-L88, L134-L194, L258-L261, L268-L274, L278-L284, L291-L308, L328-L343, L345-L350, L'23-L'88, L'134-L'194, L'258-L'261, L'268-L'274, L'278-L'284, L'291-L'308 L'328-L'343, L'345-L'350)

## Efficacy
  Antineoplastic

## Targets
  EGFR
  TGFBR2

## Pathways of the targets
  MAPK signaling pathway (hsa04010)
  FoxO signaling pathway (hsa04068)
  Endocytosis (hsa04144)
  Adherens junction (hsa04520)
  Relaxin signaling pathway (hsa04926)
  Pathways in cancer (hsa05200)

## Classification
  Target-based classification of drugs > Protein kinases > Receptor serine/threonine kinases (RSTK) > TGFBR2 family > TGFBR2
  Target-based classification of drugs > Protein kinases > Receptor tyrosine kinases (RTK) > EGFR family > EGFR

## Comment
  Bifunctional fusion protein

## Cross-references
  CAS: 2764727-44-6
  PubChem: 497621181
  » Japanese version   » Back
